Text mining of the figure suggests these Homo sapiens genes: S100A7, CTNNB1, GSK3B, CDH1

Caption: Schematic representation of S100A7-mediated signaling that inhibits proliferation and motility in ERα+ breast cancer. S100A7 overexpression in ERα+ cells may down-regulate the β-catenin/TCF4 pathway by regulating the expression and phosphorylation of GSK3β. The β-catenin/TCF4 pathway may in turn down-regulate the expression of downstream targets such as cyclin D1 and c-myc in S100A7-overexpressing ERα+ cells. Therefore, the β-catenin/TCF4 pathway may be responsible for decreased proliferation and tumor growth in S100A7-overexpressing cells. In addition, S100A7 may modulate migration through enhanced co-localization and interaction of β-catenin and E-cadherin in the membranes of ERα+ cells.
Paper: Tumor-suppressive Effects of Psoriasin (S100A7) Are Mediated through the β-Catenin/T Cell Factor 4 Protein Pathway in Estrogen Receptor-positive Breast Cancer Cells. Yadwinder S. Deol, et al. J Biol Chem. 2011 Dec 30;286(52):44845-44854. PMC3248020, F9
Pathway figure: Schematic representation of S100A7-mediated signaling that inhibits proliferation and motility in ERA+ breast cancer
